Triacyl lipopetide activation of TLR1-TLR2 complex (Human)
GO-CAM causal activity model. Organism: Homo sapiens.
Gene products: CD14, LBP, TIRAP, TLR1, TLR2

Activities:
1. molecular carrier activity, enabled by LBP [direct assay: PMID 23430250]
   occurs in: extracellular region [PMID 23430250]
   small-molecule activator (+): triacyl lipopeptide (located in extracellular region)
   directly positively regulates (+) step 3 (Toll-like receptor 1-Toll-like receptor 2 protein complex lipopolysaccharide immune receptor activity) [direct assay: PMID 23430250]
2. molecular carrier activity, enabled by CD14 [direct assay: PMID 15294986]
   occurs in: extracellular region [PMID 23430250]
   small-molecule activator (+): triacyl lipopeptide (located in extracellular region)
   directly positively regulates (+) step 3 (Toll-like receptor 1-Toll-like receptor 2 protein complex lipopolysaccharide immune receptor activity) [direct assay: PMID 23430250]
3. lipopolysaccharide immune receptor activity, enabled by Toll-like receptor 1-Toll-like receptor 2 protein complex (made of TLR1, TLR2) [direct assay: PMID 16880211]
   input: TIRAP [PMID 17322885]
   occurs in: plasma membrane raft [PMID 16880211]
   part of: toll-like receptor TLR1:TLR2 signaling pathway [PMID 16880211]
   directly positively regulates (+) step 4 (TIRAP protein-macromolecule adaptor activity) [direct assay: PMID 16880211]
4. protein-macromolecule adaptor activity, enabled by TIRAP [direct assay: PMID 17322885]
   occurs in: plasma membrane [PMID 16751103]
Other statements:
- extracellular region